Novel Genes Potentially Involved in Fibroblasts of Diabetic Wound
Novel Genes Potentially Involved in Fibroblasts of Diabetic Wound. Weirong Zhu, et al. J Diabetes Res. 2021;2021:7619610. PMC8670931, F5

Targeted transcript factor prediction of the DEGs in the MAKP signaling pathway. They were ETV4 and NPE2. ETV4 may target TGFBR1, HSPA2, EMP1, EMX2, MBP, and CDH11. NPE2 may target MAPKAPK3, GUCA1A, TLE1, EYA2, EMX2, SDC1, KISS1, TGFBR1, and HAPLN1.

Possible Homo sapiens genes, matched automatically to the figure's text: HSPA2, TLE1, MAPKAPK2, EYA2, ETV4, EMX2, NFE2, SDC1, CDH11, MBP
